Organism: Homo sapiens

Regulation collected from pathway and interaction resources:
- MYC (Myc proto-oncogene protein) inhibits [this gene product] [SPIKE; PMID 17093053]
- FOXP3 (Forkhead box protein P3) regulates transcription of [this gene product] [HTRIdb; PMID 20554955]

Intercellular roles and location: intracellular

Target: ZFYVE1
Identifier: Q9HBF4
Protein name: Zinc finger FYVE domain-containing protein 1